Pathway: 1,6-anhydro-N-acetylmuramate degradation
Organism: Roseobacter denitrificans (strain ATCC 33942 / OCh 114) (Erythrobacter sp. (strain OCh 114)) (Roseobacter denitrificans)

Class: Amino-sugar metabolism

Member: Anhydro-N-acetylmuramic acid kinase, gene anmK (RD1_3145), UniProt Q164E0, EC 2.7.1.170
  1,6-anhydro-N-acetyl-beta-muramate + ATP + H2O = N-acetyl-D-muramate 6-phosphate + ADP + H(+) [RHEA:24952]
  Function: Catalyzes the specific phosphorylation of 1,6-anhydro-N-acetylmuramic acid (anhMurNAc) with the simultaneous cleavage of the 1,6-anhydro ring, generating MurNAc-6-P. Is required for the utilization of anhMurNAc either imported from the medium or derived from its own cell wall murein, and thus plays a role in cell wall recycling.
  Evidence for the pathway: by sequence model
